Relations of Homo sapiens ZNF365 in Comparative Toxicogenomics Database, through Pathway Commons
Gene-to-gene relations here were derived automatically, often by joining two papers through a shared chemical. They need not mean that one gene acts on the other.

ZNF365 has its expression controlled by TGFB1 [PMID 30165855].
ZNF365 is affected by 17beta-estradiol [PMID 19619570, 30165855, 31614463]; 2,3,7,8-tetrachlorodibenzodioxine [PMID 19619570]; Aflatoxin B2 alpha [PMID 30157460]; Arsenic [PMID 25304211]; CGP 52608 [PMID 28238834]; S-(1,2-dichlorovinyl)-L-cysteine [PMID 35811015]; aflatoxin B1 [PMID 30157460]; aldehyde [PMID 25014914]; benzo[a]pyrene [PMID 27901495, 30157460]; benzo[e]pyrene [PMID 30157460]; bisphenol A [PMID 31601247]; butanal [PMID 26079696]; crocidolite asbestos [PMID 25351596]; cyclosporin A [PMID 27989131]; fonofos [PMID 22847954]; fulvestrant [PMID 31601247]; lead(0) [PMID 28903495]; lipopolysaccharide [PMID 35811015]; methapyrilene [PMID 30157460]; parathion [PMID 22847954]; pentanal [PMID 26079696]; propanal [PMID 26079696]; silicon dioxide [PMID 23806026]; sodium arsenite [PMID 28589171]; terbufos [PMID 22847954].
ZNF365 is affected by trichostatin A [PMID 24935251]; valproic acid [PMID 19101580, 23179753, 24935251, 25979313]; vorinostat [PMID 27188386]; zoledronic acid [PMID 24714768].
ZNF365 is in a complex with RORA.